Pathway figure: Metabolic shifts through the hexosamine biosynthesis pathway (HBP) and protein O-GlcNAcylation in cancer
Paper: Aberrant O-GlcNAcylated Proteins: New Perspectives in Breast and Colorectal Cancer. Parunya Chaiyawat, et al. Front Endocrinol (Lausanne). 2014;5:193. PMC4227529, Figure 1
Candidate Homo sapiens genes, from OCR of the figure and alias matching: KRAS, OGT, OGA

Caption: Metabolic shifts through the hexosamine biosynthesis pathway (HBP) and protein O-GlcNAcylation in cancer. The HBP produces UDP-GlcNAc from its parts, glucose (Glc), glutamine (Gln), acetyl-CoA, and UTP. The levels of these various metabolic inputs are all increased in cancer cells. Glucose is transported into cells by glucose transporters (e.g., GLUT1). Overexpression or mutation of c-Myc and Kras leads to an increase of glucose uptake through GLUT1 activation. O-GlcNAcylation of PFK1 suppresses the enzyme activity, resulting in redirection of glucose metabolism. GFAT is the rate-limiting enzyme for glucose entry into the HBP, which converts Fruc-6-P and glutamine (Gln) into GlcN-6-P. Hypoxia induces the GFAT transcription and expression. Glucosamine (GlcN) enters into cells via the glucose transporters and is phosphorylated to GlcN-6-P by hexokinase, bypassing GFAT. UDP-GlcNAc serves as a sugar donor of classical glycosylation and O-GlcNAcylation. The later glycosylation, taking place in cytoplasm, nucleus, and mitochondria, is controlled by O-GlcNAc cycling enzymes; OGT and OGA for the addition and removal of sugar in and out of proteins, respectively. OGT level is also upregulated, and consequently results in an increase of O-GlcNAcylation in several kinds of cancers.
